NME2: innate immunity interactions
Curated in InnateDB. Organism: Homo sapiens.

- NME2 physically associates with ASH2L promoter (physical association; ASH2L DNA). chromatin immunoprecipitation assay, epithelial cell of lung, lung adenocarcinoma cell line, PMID 25249619
- NME2 physically associates with BTG1 promoter (physical association; BTG1 DNA). chromatin immunoprecipitation assay, epithelial cell of lung, lung adenocarcinoma cell line, PMID 25249619
- NME2 physically associates with CTGF promoter (physical association; CTGF DNA). chromatin immunoprecipitation assay, epithelial cell of lung, lung adenocarcinoma cell line, PMID 25249619
- NME2 physically associates with ELK3 promoter (physical association; ELK3 DNA). chromatin immunoprecipitation assay, epithelial cell of lung, lung adenocarcinoma cell line, PMID 25249619
- NME2 physically associates with ERBB4 promoter (physical association; ERBB4 DNA). chromatin immunoprecipitation assay, epithelial cell of lung, lung adenocarcinoma cell line, PMID 25249619
- NME2 physically associates with HNF4G promoter (physical association; HNF4G DNA). chromatin immunoprecipitation assay, epithelial cell of lung, lung adenocarcinoma cell line, PMID 25249619
- NME2 physically associates with INHBA promoter (physical association; INHBA DNA). chromatin immunoprecipitation assay, epithelial cell of lung, lung adenocarcinoma cell line, PMID 25249619
- NME2 physically associates with KLF10 promoter (physical association; KLF10 DNA). chromatin immunoprecipitation assay, epithelial cell of lung, lung adenocarcinoma cell line, PMID 25249619
- NME2 physically associates with KYNU promoter (physical association; KYNU DNA). chromatin immunoprecipitation assay, epithelial cell of lung, lung adenocarcinoma cell line, PMID 25249619
- NME2 physically associates with LRRC8A promoter (physical association; LRRC8A DNA). chromatin immunoprecipitation assay, epithelial cell of lung, lung adenocarcinoma cell line, PMID 25249619
- NME2 physically associates with MAML1 promoter (physical association; MAML1 DNA). chromatin immunoprecipitation assay, epithelial cell of lung, lung adenocarcinoma cell line, PMID 25249619
- NME2 physically associates with MSH6 promoter (physical association; MSH6 DNA). chromatin immunoprecipitation assay, epithelial cell of lung, lung adenocarcinoma cell line, PMID 25249619
- NME2 physically associates with RHOB promoter (physical association; RHOB DNA). chromatin immunoprecipitation assay, epithelial cell of lung, lung adenocarcinoma cell line, PMID 25249619
- NME2 physically associates with RNF6 promoter (physical association; RNF6 DNA). chromatin immunoprecipitation assay, epithelial cell of lung, lung adenocarcinoma cell line, PMID 25249619
- NME2 physically associates with SQLE promoter (physical association; SQLE DNA). chromatin immunoprecipitation assay, epithelial cell of lung, lung adenocarcinoma cell line, PMID 25249619
- NME2 physically associates with STK4 promoter (physical association; STK4 DNA). chromatin immunoprecipitation assay, epithelial cell of lung, lung adenocarcinoma cell line, PMID 25249619
- NME2 physically associates with TIA1 promoter (physical association; TIA1 DNA). chromatin immunoprecipitation assay, epithelial cell of lung, lung adenocarcinoma cell line, PMID 25249619
- NME2 physically associates with TSPAN13 promoter (physical association; TSPAN13 DNA). chromatin immunoprecipitation assay, epithelial cell of lung, lung adenocarcinoma cell line, PMID 25249619
- NME2 physically associates with UGT2B7 promoter (physical association; UGT2B7 DNA). chromatin immunoprecipitation assay, epithelial cell of lung, lung adenocarcinoma cell line, PMID 25249619
- NME2 physically associates with VCL promoter (physical association; VCL DNA). chromatin immunoprecipitation assay, epithelial cell of lung, lung adenocarcinoma cell line, PMID 25249619